A KEGG ortholog group

Reactions catalysed:
- (2S,3S)-2,3-Dihydro-2,3-dihydroxybenzoate + NAD+ <=> 2,3-Dihydroxybenzoate + NADH + H+ (R01505)

Pathways:
- Biosynthesis of siderophore group nonribosomal peptides (map01053)
- Biosynthesis of secondary metabolites (map01110)

Functional classification:
- Enzymes > 1. Oxidoreductases > 1.3  Acting on the CH-CH group of donors > 1.3.1  With NAD+ or NADP+ as acceptor > 1.3.1.28  this ortholog

The ortholog described above: 2,3-dihydro-2,3-dihydroxybenzoate dehydrogenase
KEGG ortholog K00216
Symbol: entA
EC: 1.3.1.28

Genes in model organisms:
- Escherichia coli K-12 MG1655: entA
- Bacillus subtilis subsp. subtilis 168: dhbA

Cross-references:
- COG: COG1028
- GO: 0008667

References:
- Khalil S and Pawelek PD. Enzymatic adenylation of 2,3-dihydroxybenzoate is enhanced by a protein-protein interaction between Escherichia coli 2,3-dihydro-2,3-dihydroxybenzoate dehydrogenase (EntA) and 2,3-dihydroxybenzoate-AMP ligase (EntE). Biochemistry 50:533-45 (2011) doi:10.1021/bi101558v
